6-Hydroxyl-1,6-dihydropurine ribonucleoside
KEGG compound C04583
Also called: (6R)-1,6-Dihydroinosine

Properties
  Formula: C10H14N4O5
  Exact mass: 270.0964
  Mol weight: 270.242

Classification
  Glycosides > N-glycosides

Cross-references
  CAS: 136315-04-3
  PubChem: 7184
  ChEBI: 2196
  NIKKAJI: J2.752.090A
